D-maltohexaono-1,5-lactone + H2O = D-maltohexaonate + H(+)
Rhea reaction RHEA:59720

Left side:
- D-maltohexaono-1,5-lactone: CHEBI:143187; formula C36H60O31, charge 0; SMILES O=C1O[C@H](CO)[C@@H](O[C@H]2O[C@H](CO)[C@@H](O[C@H]3O[C@H](CO)[C@@H](O[C@H]4O[C@H](CO)[C@@H](O[C@H]5O[C@H](CO)[C@@H](O[C@H]6O[C@H](CO)[C@@H](O)[C@H](O)[C@H]6O)[C@H](O)[C@H]5O)[C@H](O)[C@H]4O)[C@H](O)[C@H]3O)[C@H](O)[C@H]2O)[C@H](O)[C@H]1O
- H2O [water]: CHEBI:15377; formula H2O, charge 0; SMILES O
Right side:
- D-maltohexaonate: CHEBI:143192; formula C36H61O32, charge -1; SMILES O=C([O-])[C@H](O)[C@@H](O)[C@H](O[C@H]1O[C@H](CO)[C@@H](O[C@H]2O[C@H](CO)[C@@H](O[C@H]3O[C@H](CO)[C@@H](O[C@H]4O[C@H](CO)[C@@H](O[C@H]5O[C@H](CO)[C@@H](O)[C@H](O)[C@H]5O)[C@H](O)[C@H]4O)[C@H](O)[C@H]3O)[C@H](O)[C@H]2O)[C@H](O)[C@H]1O)[C@H](O)CO
- H(+) [hydron]: CHEBI:15378; formula H, charge 1; SMILES [H+]
Reaction SMILES (left to right): O=C1O[C@H](CO)[C@@H](O[C@H]2O[C@H](CO)[C@@H](O[C@H]3O[C@H](CO)[C@@H](O[C@H]4O[C@H](CO)[C@@H](O[C@H]5O[C@H](CO)[C@@H](O[C@H]6O[C@H](CO)[C@@H](O)[C@H](O)[C@H]6O)[C@H](O)[C@H]5O)[C@H](O)[C@H]4O)[C@H](O)[C@H]3O)[C@H](O)[C@H]2O)[C@H](O)[C@H]1O.[H]O[H]>>O=C([O-])[C@H](O)[C@@H](O)[C@H](O[C@H]1O[C@H](CO)[C@@H](O[C@H]2O[C@H](CO)[C@@H](O[C@H]3O[C@H](CO)[C@@H](O[C@H]4O[C@H](CO)[C@@H](O[C@H]5O[C@H](CO)[C@@H](O)[C@H](O)[C@H]5O)[C@H](O)[C@H]4O)[C@H](O)[C@H]3O)[C@H](O)[C@H]2O)[C@H](O)[C@H]1O)[C@H](O)CO.[H+]
Status: approved, chemically balanced.
Comment: This reaction can occur spontaneously.

Literature: PMID:16332885
